Evaluation of Public–Private Partnership in the Veterinary Domain Using Impact Pathway Methodology: In-depth Case Study in the Poultry Sector in Ethiopia
Evaluation of Public–Private Partnership in the Veterinary Domain Using Impact Pathway Methodology: In-depth Case Study in the Poultry Sector in Ethiopia. N'gbocho Bernard N'Guessan, et al. Front Vet Sci. 2022;9:735269. PMC8901995, F5

Impact pathway of EthioChicken innovative model and PPP involved in this model: inputs (dark blue), outputs (light blue), PPP at national level (star with N), PPP at regional level (start with R); outcomes (pink), and impacts level 1(light green) and impacts level 2 (dark green). The impacts can be negative (rectangle with dotted red border) or positive (the others). DA, public development agents; DOC, day-old chicks; EC, EthioChicken; NAHDIC, National Animal Health Diagnostic and Investigation Center; NVI, National Veterinary Institute; PANVAC, Pan African Veterinary Vaccine Center of the African Union; VDFACA, Veterinary Drug and Animal Feed and Administration Control Authority; VPDA, Village Poultry Development Agents; Woreda, regions.

Possible Homo sapiens genes, matched automatically to the figure's text: MYOF, PRY, SEA, IMPACT
